Regulon: IscR regulon
Organism: Shewanella putrefaciens CN-32
Source: RegPrecise 3
Regulator type: Transcription factor
Regulation mode: repressor
Size: 11 genes in 5 operons
Method: comparative genomics reconstruction; positions are relative to the first gene's start codon
Biological process: Iron-sulfur cluster biogenesis
Effector: Iron-sulfur cluster redox state
Regulator family: Rrf2
Regulator locus tag: Sputcn32_2150
Regulog: IscR - Shewanellaceae

Regulated operons:
- erpA. Site: ATACTTGAACAAAATAGTCAGGTAA at -64 (score 5.8). Genes: erpA (Sputcn32_1123): ErpA, essential respiratory protein A / probable iron binding protein from the HesB_IscA_SufA family.
- dnrN. Site: ATTCCTGAGTGTTTTAGTCGGGTTT at -90 (score 5.6). Genes: dnrN (Sputcn32_3576): Nitric oxide-dependent regulator DnrN or NorA.
- nfuA. Site: AATTCTTACTAAAACACTCAGGTAT at -46 (score 5). Genes: nfuA (Sputcn32_3794): NfuA Fe-S protein maturation.
- ygbA. Site: ATATCCGAGTAACTGACTAAGGTAT at -29 (score 4.9). Genes: ygbA (Sputcn32_3663): hypothetical protein involved in nitrosative stress.
- iscR-iscS-iscU-iscA-hscB-hscA-fdx. Sites: TTACCTGAGTGTTTTAGTAGGACTT at -91 (score 4.3); ATACTTGACTAATTTACTCGGGTAT at -66 (score 6.4). Genes: iscR (Sputcn32_2150): Iron-sulfur cluster regulator IscR; iscS (Sputcn32_2149): Cysteine desulfurase (EC 2.8.1.7), IscS subfamily; iscU (Sputcn32_2148): Iron-sulfur cluster assembly scaffold protein IscU; iscA (Sputcn32_2147): Iron binding protein IscA for iron-sulfur cluster assembly; hscB (Sputcn32_2146): Chaperone protein HscB; hscA (Sputcn32_2145): Chaperone protein HscA; fdx (Sputcn32_2144): ferredoxin, 2Fe-2S type, ISC system.
